Pathway: protein glycosylation
Organism: Homo sapiens (Human)

Class: [Isoform Short]: Protein modification

Member: Alpha-(1,3)-fucosyltransferase 4, gene FUT4, UniProt P22083, EC 2.4.1.152
  a beta-D-galactosyl-(1->4)-N-acetyl-beta-D-glucosaminyl derivative + GDP-beta-L-fucose => a beta-D-galactosyl-(1->4)-[alpha-L-fucosyl-(1->3)]-N-acetyl-beta-D-glucosaminyl derivative + GDP + H(+) [RHEA:14257] PMID:1716630, PMID:29593094
  an N-acetyl-alpha-neuraminyl-(2->3)-beta-D-galactosyl-(1->4)-N-acetyl-beta-D-glucosaminyl derivative + GDP-beta-L-fucose => an alpha-Neu5Ac-(2->3)-beta-D-Gal-(1->4)-[alpha-L-Fuc-(1->3)]-beta-D-GlcNAc derivative + GDP + H(+) [RHEA:56076] PMID:29593094
  an alpha-Neu5Ac-(2->3)-beta-D-Gal-(1->4)-beta-D-GlcNAc-(1->3)-beta-D-Gal-(1->4)-beta-D-GlcNAc derivative + GDP-beta-L-fucose => an alpha-Neu5Ac-(2->3)-beta-D-Gal-(1->4)-beta-D-GlcNAc-(1->3)-beta-D-Gal-(1->4)-[alpha-L-Fuc-(1->3)]-beta-D-GlcNAc derivative + GDP + H(+) [RHEA:68044] PMID:11278338, PMID:1716630
  an alpha-Neu5Ac-(2->3)-beta-D-Gal-(1->4)-beta-D-GlcNAc6S derivative + GDP-beta-L-fucose => an alpha-Neu5Ac-(2->3)-beta-D-Gal-(1->4)-[alpha-L-Fuc-(1->3)]-beta-D-GlcNAc6S derivative + GDP + H(+) [RHEA:62004]
  Location: Golgi apparatus, Golgi stack membrane; Single-pass type II membrane protein
  Function: [Isoform Short]: Catalyzes alpha(1->3) linkage of fucosyl moiety transferred from GDP-beta-L-fucose to N-acetyl glucosamine (GlcNAc) within type 2 lactosamine (LacNAc, Gal-beta(1->4)GlcNAc) glycan attached to N- or O-linked glycoproteins (PubMed:1702034, PubMed:1716630, PubMed:29593094). Robustly fucosylates nonsialylated distal LacNAc unit of the polylactosamine chain to form Lewis X antigen (CD15), a glycan determinant known to mediate important cellular functions in development and immunity. Fucosylates with lower efficiency sialylated LacNAc acceptors to form sialyl Lewis X and 6-sulfo sialyl Lewis X determinants that serve as recognition epitopes for C-type lectins (PubMed:1716630, PubMed:29593094). Together with FUT7 contributes to SELE, SELL and SELP selectin ligand biosynthesis and selectin-dependent lymphocyte homing, leukocyte migration and blood leukocyte homeostasis (By similarity). In a cell type specific manner, may also fucosylate the internal LacNAc unit of the polylactosamine chain to form VIM-2 antigen that serves as recognition epitope for SELE (PubMed:11278338, PubMed:1716630).
  Function: [Isoform Long]: Does not generate Lewis X antigens.
  Evidence for the pathway: experimental (PMID:29593094)
